1 reaction in ModelSEED biochemistry, ordered through shared intermediates.

1. Phosphate + 5-Methylthioadenosine <=> Adenine + methylthioribose-1-phosphate
  S-methyl-5'-thioadenosine:phosphate S-methyl-5-thio-alpha-D-ribosyl-transferase, rxn01022; EC 2.4.2.28; dG'0 2.6 +/- 0.0 kcal/mol (openTECR)

These steps belong to the MetaCyc pathway S-methyl-5'-thioadenosine degradation II.
Classes: S-methyl-5'-thioadenosine Degradation; L-methionine Salvage; L-methionine Biosynthesis; Nucleoside and Nucleotide Degradation; Proteinogenic Amino Acid Biosynthesis; Amino Acid Biosynthesis; Degradation/Utilization/Assimilation
Contained in: L-methionine salvage cycle III